Pyridoxal 5'-phosphate biosynthesis in Pseudothermotoga lettingae (strain ATCC BAA-301 / DSM 14385 / NBRC 107922 / TMO) (Thermotoga lettingae)

Class: Cofactor biosynthesis

Member: Pyridoxal 5'-phosphate synthase subunit PdxT, gene pdxT (Tlet_1770), UniProt A8F840, EC 4.3.3.6, 3.5.1.2
  aldehydo-D-ribose 5-phosphate + D-glyceraldehyde 3-phosphate + L-glutamine = pyridoxal 5'-phosphate + L-glutamate + phosphate + 3 H2O + H(+) [RHEA:31507]
  L-glutamine + H2O = L-glutamate + NH4(+) [RHEA:15889]
  Function: Catalyzes the hydrolysis of glutamine to glutamate and ammonia as part of the biosynthesis of pyridoxal 5'-phosphate. The resulting ammonia molecule is channeled to the active site of PdxS.
  Evidence for the pathway: by sequence model
